HIST2H3C: innate immunity interactions
Curated in InnateDB. Organism: Homo sapiens.

- HIST2H3C interacts with CEBPD (physical association; HIST2H3C dna). chromatin immunoprecipitation array, keratinocyte, breast, PMID 21072181